EC 3.4.24.21: astacin (BRENDA) (part 2 of 3)
Reaction: Hydrolysis of peptide bonds in substrates containing five or additional information amino acids, preferentially with Ala in P1', and Pro in P2'

Ki:
- 0.000036 mM for 9-fluorenylmethyloxycarbonyl-PKFPCAPLV-OH (pH 8.0, 25°C); Astacus astacus [Yiallouros 1998]
- 0.000042 mM for fluorenylmethyloxycarbonyl-Pro-Lys-Phe-PSI[PO2CH2]Ala-Pro-Leu-Val (pH 8.0, 25°C); Astacus astacus [Yiallouros 1998]
- 0.0018 mM for 9-fluorenylmethyloxycarbonyl-KFPCAPLV-OH (pH 8.0, 25°C); Astacus astacus [Yiallouros 1998]
- 0.0036 mM for 9fluorenylmethyloxycarbonyl-FPCAPLVOH (pH 8.0, 25°C); Astacus astacus [Yiallouros 1998]
- 0.01 mM for benzyloxycarbonyl-PKF-PSI[PO2CH2]-APL-O-methyl (pH 8.0, 25°C); Astacus astacus [Yiallouros 1998]
- 0.011 mM for benzyloxycarbonyl-PKK-PSI[PO2CH2]-APLV-O-methyl (pH 8.0, 25°C); Astacus astacus [Yiallouros 1998]
- 0.014 mM for benzyloxycarbonyl-Pro-Lys-Phe-PSI[PO2CH2]Ala-Pro-O-methyl (pH 8.0, 25°C); Astacus astacus [Yiallouros 1998]
- 0.58 mM for benzyloxycarbonyl-PKF-PSI[PO2CH2]-GPL-O-methyl (pH 8.0, 25°C); Astacus astacus [Yiallouros 1998]

KM:
- 0.015 mM for Dansyl-Gly-Lys-Arg-Ala-Pro-Trp-Val; Astacus astacus [Stöcker 1990, Stöcker 1995]
- 0.017 mM for Dansyl-Gly-Lys-Arg-Ala-Pro-Leu-Val; Astacus astacus [Stöcker 1990, Stöcker 1995]
- 0.029 mM for 2-Aminobenzoyl-Arg-Pro-Ile-Phe-Ser-Pro-(4-nitro)Phe-Arg; Astacus astacus [Wolz 1994]
- 0.044 mM for 2-Aminobenzoyl-Arg-Hyp-Gly-Phe-Ser-Pro-(4-nitro)Phe-Arg; Astacus astacus [Wolz 1994]
- 0.085 mM for Arg-Pro-Pro-Gly-(4-nitro)Phe-Ser-Pro-Phe-Arg; Astacus astacus [Wolz 1994]
- 0.116 mM for Arg-Pro-Pro-Gly-(4-nitro)Phe-Lys-Pro-Phe-Arg; Astacus astacus [Wolz 1994]
- 0.154 mM for 2-Aminobenzoyl-Arg-Pro-Gly-Ala-Ser-Pro-(4-nitro)Phe-Arg; Astacus astacus [Wolz 1994]
- 0.194 mM for Arg-Pro-Pro-Gly-(4-nitro)Phe-Phe-Pro-Phe-Arg; Astacus astacus [Wolz 1994]
- 0.209 mM for Arg-Pro-Pro-Gly-(4-nitro)Phe-Arg-Pro-Phe-Arg; Astacus astacus [Wolz 1994]
- 0.23 mM for Dansyl-His-His-Leu-Lys-Arg-Ala-Pro-Trp-Val (dansyl-Gly-Arg-Arg-Ala-Ser-Leu-Gly); Astacus astacus [Stöcker 1990, Stöcker 1995]
- 0.25 mM for Dansyl-Val-Lys-Arg-Ala-Pro-Trp-Val (dansyl-Leu-Lys-Arg-Ala-Pro-Leu-Val); Astacus astacus [Stöcker 1990, Stöcker 1995]
- 0.27 mM for Dansyl-Gly-Lys-Tyr-Ala-Pro-Trp-Val; Astacus astacus [Stöcker 1990, Stöcker 1995]
- 0.28 mM for Dansyl-Leu-Lys-Tyr-Ala-Pro-Trp-Val; Astacus astacus [Stöcker 1990, Stöcker 1995]
- 0.281 mM for 2-Aminobenzoyl-Arg-Pro-Gly-Lys-Ser-Pro-(4-nitro)Phe-Arg; Astacus astacus [Wolz 1994]
- 0.29 mM for Dansyl-Leu-Lys-Lys-Ala-Pro-Trp-Val; Astacus astacus [Stöcker 1990, Stöcker 1995]
- 0.306 mM for Arg-Pro-Pro-Gly-(4-nitro)Phe-Ala-Pro-Phe-Arg; Astacus astacus [Wolz 1994]
- 0.327 mM for 2-Aminobenzoyl-Arg-Gly-Pro-Phe-Ser-Pro-(4-nitro)Phe-Arg; Astacus astacus [Wolz 1994]
- 0.33 mM for Dansyl-Leu-Lys-Arg-Ala-Pro-Trp-Val; Astacus astacus [Stöcker 1990, Stöcker 1995]
- 0.37 mM for Dansyl-Pro-Lys-Arg-Ala-Pro-Trp-Val; Astacus astacus [Stöcker 1990, Stöcker 1995]
- 0.39 mM for Dansyl-Gly-Arg-Arg-Ala-Pro-Leu-Gly; Astacus astacus [Stöcker 1990, Stöcker 1995]
- 0.4 mM for Dansyl-Gly-Lys-Asn-Ala-Pro-Leu-Val (HPLC analysis); Astacus astacus [Stöcker 1990, Stöcker 1995]
- 0.48 mM for Dansyl-Ala-Ala-Arg-Ala-Pro-Leu-Val; Astacus astacus [Stöcker 1990, Stöcker 1995]
- 0.52 mM for Dansyl-Gly-Lys-Asn-Ala-Pro-Leu-Val (analyzed by tryptophan fluorescence changes between enzyme-substrate complex and enzyme plus product); Astacus astacus [Stöcker 1990, Stöcker 1995]
- 0.53 mM for Dansyl-Gly-Pro-Arg-Ala-Pro-Leu-Val; Astacus astacus [Stöcker 1990, Stöcker 1995]
- 0.58 mM for Dansyl-Leu-Arg-Arg-Ala-Pro-Leu-Gly; Astacus astacus [Stöcker 1990, Stöcker 1995]
- 0.67 mM for Dansyl-Leu-Arg-Arg-Ala-Ser-Leu-Gly; Astacus astacus [Stöcker 1990, Stöcker 1995]
- 0.867-0.87 mM for 2-Aminobenzoyl-Arg-Pro-Gly-Leu-Ser-Pro-(4-nitro)Phe-Arg; Astacus astacus [Wolz 1994]
- 0.867-0.87 mM for 2-Aminobenzoyl-Arg-Pro-Gly-Leu-Ser-Pro-(4-nitro)Phe-Arg (dansyl-Leu-Lys-Arg-Ala-Pro-Leu); Astacus astacus [Stöcker 1990, Stöcker 1995]
- 0.954 mM for 2-Aminobenzoyl-Arg-Pro-Gly-Glu-Ser-Pro-(4-nitro)Phe-Arg; Astacus astacus [Wolz 1994]
- 1 mM for Dansyl-Leu-Lys-Asn-Ala-Pro-Leu-Val; Astacus astacus [Stöcker 1990, Stöcker 1995]
- 1.86 mM for azocasein (pH 7.5, 37°C, Vmax: 0.281 microM/min); Steinernema carpocapsae [Jing 2010]
- 2 mM for Dansyl-Lys-Arg-Ala-Pro-Leu; Astacus astacus [Stöcker 1990, Stöcker 1995]
- 5 mM for Dansyl-Gly-Gly-Arg-Ala-Pro-Trp-Val; Astacus astacus [Stöcker 1990, Stöcker 1995]
- 56 mM for Dansyl-Arg-Ala-Pro-Leu; Astacus astacus [Stöcker 1990, Stöcker 1995]

kcat:
- 0.001 s-1 for Arg-Pro-Pro-Gly-(4-nitro)Phe-Lys-Pro-Phe-Arg; Astacus astacus [Wolz 1994]
- 0.002 s-1 for Arg-Pro-Pro-Gly-(4-nitro)Phe-Arg-Pro-Phe-Arg; Astacus astacus [Wolz 1994]
- 0.004 s-1 for Arg-Pro-Pro-Gly-(4-nitro)Phe-Phe-Pro-Phe-Arg; Astacus astacus [Wolz 1994]
- 0.035 s-1 for Dansyl-Arg-Ala-Pro-Leu; Astacus astacus [Stöcker 1990, Stöcker 1995]
- 0.7 s-1 for Dansyl-Gly-Arg-Arg-Ala-Ser-Leu-Gly; Astacus astacus [Stöcker 1990, Stöcker 1995]
- 120 s-1 for Dansyl-Leu-Lys-Arg-Ala-Pro-Leu-Val; Astacus astacus [Stöcker 1990, Stöcker 1995]
- 130 s-1 for Dansyl-Leu-Arg-Arg-Ala-Pro-Leu-Gly; Astacus astacus [Stöcker 1990, Stöcker 1995]
- 14.3 s-1 for 2-Aminobenzoyl-Arg-Pro-Gly-Leu-Ser-Pro-(4-nitro)Phe-Arg; Astacus astacus [Wolz 1994]
- 15.1 s-1 for 2-Aminobenzoyl-Arg-Hyp-Gly-Phe-Ser-Pro-(4-nitro)Phe-Arg; Astacus astacus [Wolz 1994]
- 180 s-1 for Dansyl-Leu-Lys-Asn-Ala-Pro-Leu-Val; Astacus astacus [Stöcker 1990, Stöcker 1995]
- 190 s-1 for Dansyl-Val-Lys-Arg-Ala-Pro-Trp-Val; Astacus astacus [Stöcker 1990, Stöcker 1995]
- 2.2 s-1 for Dansyl-Gly-Lys-Arg-Ala-Pro-Trp-Val; Astacus astacus [Stöcker 1990, Stöcker 1995]
- 2.3 s-1 for Dansyl-Gly-Lys-Arg-Ala-Pro-Leu-Val; Astacus astacus [Stöcker 1990, Stöcker 1995]
- 2.7 s-1 for Dansyl-Leu-Arg-Arg-Ala-Ser-Leu-Gly; Astacus astacus [Stöcker 1990, Stöcker 1995]
- 2.8 s-1 for 2-aminobenzoyl-Arg-Pro-Gly-Glu-Ser-Pro-4-nitrophenylalanine-Arg; Astacus astacus [Wolz 1994]
- 20 s-1 for Dansyl-Gly-Gly-Arg-Ala-Pro-Trp-Val; Astacus astacus [Stöcker 1990, Stöcker 1995]
- 20 s-1 for Dansyl-Gly-Pro-Arg-Ala-Pro-Leu-Val; Astacus astacus [Stöcker 1990, Stöcker 1995]
- 200 s-1 for Dansyl-Ala-Ala-Arg-Ala-Pro-Leu-Val; Astacus astacus [Stöcker 1990, Stöcker 1995]
- 210 s-1 for Dansyl-Leu-Lys-Arg-Ala-Pro-Trp-Val; Astacus astacus [Stöcker 1990, Stöcker 1995]
- 210 s-1 for Dansyl-Leu-Lys-Lys-Ala-Pro-Trp-Val; Astacus astacus [Stöcker 1990, Stöcker 1995]
- 27.9 s-1 for azocasein (pH 7.5, 37°C); Steinernema carpocapsae [Jing 2010]
- 3.6 s-1 for 2-Aminobenzoyl-Arg-Pro-Gly-Lys-Ser-Pro-(4-nitro)Phe-Arg; Astacus astacus [Wolz 1994]
- 310 s-1 for Dansyl-His-His-Leu-Lys-Arg-Ala-Pro-Trp-Val; Astacus astacus [Stöcker 1990, Stöcker 1995]
- 34 s-1 for Dansyl-Gly-Arg-Arg-Ala-Pro-Leu-Gly; Astacus astacus [Stöcker 1990, Stöcker 1995]
- 380 s-1 for Dansyl-Pro-Lys-Arg-Ala-Pro-Trp-Val; Astacus astacus [Stöcker 1990, Stöcker 1995]
- 39 s-1 for Dansyl-Gly-Lys-Asn-Ala-Pro-Leu-Val (HPLC analysis); Astacus astacus [Stöcker 1990, Stöcker 1995]
- 40 s-1 for Dansyl-Gly-Lys-Tyr-Ala-Pro-Trp-Val; Astacus astacus [Stöcker 1990, Stöcker 1995]
- 40 s-1 for Dansyl-Lys-Arg-Ala-Pro-Leu; Astacus astacus [Stöcker 1990, Stöcker 1995]
- 43 s-1 for Dansyl-Leu-Lys-Arg-Ala-Pro-Leu; Astacus astacus [Stöcker 1990, Stöcker 1995]
- 44.4 s-1 for 2-Aminobenzoyl-Arg-Pro-Gly-Ala-Ser-Pro-(4-nitro)Phe-Arg; Astacus astacus [Wolz 1994]
- 56 s-1 for Dansyl-Gly-Lys-Asn-Ala-Pro-Leu-Val (analyzed by tryptophan fluorescence changes between enzyme-substrate complex and enzyme plus product); Astacus astacus [Stöcker 1990, Stöcker 1995]
- 67 s-1 for Dansyl-Leu-Lys-Tyr-Ala-Pro-Trp-Val; Astacus astacus [Stöcker 1990, Stöcker 1995]
- 7.1 s-1 for 2-Aminobenzoyl-Arg-Gly-Pro-Phe-Ser-Pro-(4-nitro)Phe-Arg; Astacus astacus [Wolz 1994]
- 78.4 s-1 for 2-Aminobenzoyl-Arg-Pro-Ile-Phe-Ser-Pro-(4-nitro)Phe-Arg; Astacus astacus [Wolz 1994]
- 78.7 s-1 for Arg-Pro-Pro-Gly-(4-nitro)Phe-Ser-Pro-Phe-Arg; Astacus astacus [Wolz 1994]
- 834 s-1 for Arg-Pro-Pro-Gly-(4-nitro)Phe-Ala-Pro-Phe-Arg; Astacus astacus [Wolz 1994]

Specific activity:
- specific activity 18.16 units/mg, one unit of activity is the amount of nephrosin causing the same proteolytic activity as 1 unit of chymotrypsin in the RCM-BSA zymographic assay; Cyprinus carpio [Hung 1997]

Function:
- analysis of the astacin reaction mechanism from the crystal structure by computational methods, Optimized structure of the astacin active site with the model substrate bound, overview. All calculations were performed using density functional theory with the hybrid functional B3LYP, which is composed of Becke's three-parameter hybrid exchange functional (B3) and the correlation functional of Lee, Yang, and Parr. A model of the active site of astacin is built on the basis of the crystal structure of astacin in complex with the Pro-Leu-Gly-hydroxamate inhibitor, PDB entry 1QJJ; Astacus astacus [Chen 2012]
- complementation of the Caenorhabditis elegans dpy-31 mutant with the Teladorsagia circumcincta dpy-31 gene; Teladorsagia circumcincta [Stepek 2015]
- molecular modeling of LALP3 reveals that this isoform contains the zinc binding and Met-turn motifs, forming the active site, as has been observed in astacins. LALP3 epitopes are recognized by polyclonal antibodies raised against Loxosceles intermedia whole venom and LALP1 in a conformation-dependent manner; Loxosceles intermedia [Morgon 2016]
- removal of the prosegment reveals a deep and extended active-site cleft, which in general shows preference for aspartate residues in the specificity pocket S1'; Trichinella spiralis [Gomis-Rueth 2012]
- removal of the prosegment reveals a deep and extended active-site cleft, which in general shows preference for aspartate residues in the specificity pocket, S1'; Caenorhabditis elegans, Onchocerca volvulus, Cyprinus carpio, Astacus astacus [Gomis-Rueth 2012]
- structural differences between meprin beta (EC 3.4.24.63) and BMP-1. Molecular dynamics simulation; Homo sapiens [Schneppenheim 2017]
- the protease has a putative signal peptide, 11 potential phosphorylation sites, and two disulfide bridges revealed by computational analysis; Ancylostoma ceylanicum [Baska 2013]
- evolution (structural organization of the astacin-like gene family in planarians, overview. All members of the astacin family are characterized by two key elements: the 18-amino acid zinc-binding motif (HEXXHXXGFXHEXXRXDR), and the methionine-turn (Met-turn) sequence SXMHY); Schmidtea mediterranea [Isolani 2018]
- evolution (the enzyme belongs to the astacin family of multidomain metallopeptidases, subgroups and domain structure, overall structure of mature astacin catalytic domains, overview); Caenorhabditis elegans, Onchocerca volvulus, Cyprinus carpio, Trichinella spiralis, Astacus astacus [Gomis-Rueth 2012]
- evolution (the enzyme belongs to the family of extracellular zinc peptidases, termed stacin family, and of the metzincin superfamily); Astacus astacus [Chen 2012]
- evolution (the enzyme is a member of the astacin family of metalloproteases); Xenopus laevis [Hong 2014]
- evolution the enzyme belongs to the astacin family of zinc-dependent endopeptidase. All the members of this family have a protease domain containing approximately 200 amino acids, which shares an amino-acid sequence similarity of 29-99%. Astacin family members are characterized by a unique 18 amino acid signature sequence HEXXHXXGFXHEXXRXDR containing the Zn binding motif HEXXH present in all metalloendopeptidases. Most of the known family members contain a COOH terminal to the protease domain. They are found to contain one or more copies of the EGF (epidermal growth factor) like E and/or CUB (complement subcomponents) domain. Differences in the active sites and inhibitor sites of astacin/BMP1, human meprin alpha, and human meprin beta, overview. The subsites S1, S2, S3, S1', S2', S3' have differences in amino acid residues. Structure homology modelling; Homo sapiens [Sarkar 2015]
- malfunction (ablation of one of the two zinc metalloproteinases, meprin beta and BMP-1, leads to different collagen I associated phenotypes in vivo); Homo sapiens [Schneppenheim 2017]
- malfunction (enzyme inhibition causes body morphology phenotypes consistent with the inhibition of proteases involved in cuticle collagen synthesis); Haemonchus contortus [Stepek 2015]
- malfunction (enzyme inhibition causes body morphology phenotypes consistent with the inhibition of proteases involved in cuticle collagen synthesis. Enzyme mutation causes temperature-sensitive lethality and cuticle defects, a DPY-31 enzyme from the ovine gastrointestinal nematode Teladorsagia circumcincta mutant strain TP224 is able to rescue the Caenorhabditis elegans mutant); Caenorhabditis elegans [Stepek 2015]
- malfunction (enzyme inhibition causes body morphology phenotypes consistent with the inhibition of proteases involved in cuticle collagen synthesis. The DPY-31 enzyme from the ovine gastrointestinal nematode Teladorsagia circumcincta mutant is able to rescue the defective Caenorhabditis elegans DPY-31 enzyme mutant); Teladorsagia circumcincta [Stepek 2015]
- malfunction (heterologous expression of the Haemonchus contortus dpy-31 orthologue in a Caenorhabditis elegans dpy-31 mutant results in the full rescue of the mutant body form); Caenorhabditis elegans, Haemonchus contortus [Stepek 2010]
- malfunction (nas-36 gene from Brugia malayi successfully complements the moult defects associated with Caenorhabditis elegans nas-36, nas-37 and nas-36/nas-37 double mutants); Brugia malayi [Stepek 2011]
- malfunction (the nas-36 and nas-37 genes in Caenorhabditis elegans encode functionally conserved enzymes of the astacin metalloprotease family which, when mutated, result in a phenotype associated with the late-stage moulting defects, namely the inability to remove the preceding cuticle); Caenorhabditis elegans [Stepek 2011]
- metabolism (the enzyme Xhe2 expression depends entirely on transcription factor Pax3 function. Pax3 can induce premature hatching through the upregulation of several proteolytic enzymes including enzyme Xhe2); Xenopus laevis [Hong 2014]
- metabolism (the zinc metalloproteinases meprin beta and BMP-1 are differentially regulated by CaCl2, overview); Homo sapiens [Schneppenheim 2017]
- physiological function (an increase in activity is reported under increasing calcium concentrations for BMP-1); Homo sapiens [Schneppenheim 2017]
- physiological function (effect of astacin on growth and color formation of juvenile red-white ornamental carp, overview. Carotenoid deposition in the skin, head, scale, and fin ray of fish fed diets containing astacin is significantly higher than that those fed the control. The fish are unable to fully synthesize carotenoid pigments and therefore need carotenoid to be added to their diets. Higher astacin content results in a brighter body color, astacin is mainly deposited in the skin, scales, and head); Cyprinus carpio [Liang 2012]
- physiological function (the astacin gene family of metalloproteinases in planarians, good candidate enzymes for generating dynamicity in the extracellular matrix. Astacins are secreted and membrane-bound metzincin metallopeptidases widespread among different animal phyla and involved in various physiological processes, including digestion, extracellular matrix (ECM) remodeling, morphogenesis, hatching, tissue remodeling, and differentiation); Schmidtea mediterranea [Isolani 2018]
- physiological function (the astacin gene family of metalloproteinases in planarians, good candidate enzymes for generating dynamicity in the extracellular matrix. Astacins are secreted and membrane-bound metzincin metallopeptidases widespread among different animal phyla and involved in various physiological processes, including digestion, extracellular matrix (ECM) remodeling, morphogenesis, hatching, tissue remodeling, and differentiation. Morphogenesis of the two-ring-shaped structure by visualization of Smed-ast-2 expression during regeneration. Smed-mmp1 and Smed-mmp2 are specialized in storage and secretion of extracellular matrix degrading enzymes); Schmidtea mediterranea [Isolani 2018]
- physiological function (the astacin gene family of metalloproteinases in planarians, good candidate enzymes for generating dynamicity in the extracellular matrix. Astacins are secreted and membrane-bound metzincin metallopeptidases widespread among different animal phyla and involved in various physiological processes, including digestion, extracellular matrix (ECM) remodeling, morphogenesis, hatching, tissue remodeling, and differentiation. Smed-mmp1 and Smed-mmp2 are specialized in storage and secretion of extracellular matrix degrading enzymes); Schmidtea mediterranea [Isolani 2018]
- physiological function (the astacin gene family of metalloproteinases in planarians, good candidate enzymes for generating dynamicity in the extracellular matrix. Astacins are secreted and membrane-bound metzincin metallopeptidases widespread among different animal phyla and involved in various physiological processes, including digestion, extracellular matrix (ECM) remodeling, morphogenesis, hatching, tissue remodeling, and differentiation. The ast-8 expression in the digestive system is a feature typically conserved in genes encoding astacins with a ShToxin domain); Schmidtea mediterranea [Isolani 2018]
- physiological function (the enzyme is a homologue of a vertebrate procollagen C-proteinase and performs a central role in cuticle formation of Caenorhabditis elegans); Caenorhabditis elegans [Stepek 2015]
- physiological function (the enzyme promotes Xenopus hatching. Xhe2 overexpression is sufficient to induce early hatching, indicating that Xhe2 is one of the key components of the degradation mechanism responsible for breaking down the vitelline membrane); Xenopus laevis [Hong 2014]
- physiological function (the protease is working at the hostparasite interface and is likely be exposed to the hosts immune response. Recombinant Ace-MTP-2 amplifies the in vitro release of TNFalpha and induces release of IFNgamma by lipopolysaccharide activated THP-1 macrophages, overview); Ancylostoma ceylanicum [Baska 2013]

Localisation:
- the N-terminal hydrophobic signal peptide directs the proteins into the endoplasmic reticulum during biosynthesis; Schmidtea mediterranea [Isolani 2018]
- extracellular; Astacus astacus, Caenorhabditis elegans, Onchocerca volvulus, Cyprinus carpio, Trichinella spiralis, Loxosceles intermedia, Schmidtea mediterranea [Stöcker 1995, Gomis-Rueth 2012, Morgon 2016, Isolani 2018]
- extracellular (BMP-1 is directly secreted into extracellular space. The protease domain contains a rather large 98 amino acid long pro-peptide); Homo sapiens [Schneppenheim 2017]
- extracellular (the protease has a putative signal peptide and is secreted); Ancylostoma ceylanicum [Baska 2013]
- soluble; Astacus astacus, Astacus leptodactylus, Carcinus maenas [Krauhs 1982, Titani 1987, Stöcker 1988, Stöcker 1990, Gomis-Ruth 1993, Gomis-Ruth 1994, Stöcker 1995, Zwilling 1981]

Source tissue:
- LAST_MAM signals are detected in all investigated tissues, most dominantly in the proventriculus and muscle; Limulus polyphemus [Becker-Pauly 2009]
- developmental expression of enzyme Xhe2 and its regulation by transcription factor Pax3, overview; Xenopus laevis [Hong 2014]
- eight astacins with a minimal structure (a signal peptide, an activation domain and a Zn-binding catalytic domain), that are colocalized in large cells organized in a peculiar, not yet morphologically characterized, two-ring-shaped structure located in the middle of the body. A single astacin Smed-ast-8, characterized by a ShK toxin domain in its C-terminal region, has been found to be produced in gastrodermal cells. Smed-ast-1 almost completely colocalizes with Smed-ast-2, Smedast-3, Smed-ast-4, Smed-ast-5, Smed-ast-6, Smed-ast-7 and Smed-ast-9. Planarian astacins are exclusive for post-mitotic differentiated cells; Schmidtea mediterranea [Isolani 2018]
- highest enzyme expression level occurs in the adult stage of the parasite; Ancylostoma ceylanicum [Baska 2013]
- blood; Cyprinus carpio [Gomis-Rueth 2012]
- brain (isoform LAST); Limulus polyphemus [Becker-Pauly 2009]
- cardia; Astacus astacus [Krauhs 1982, Titani 1987, Stöcker 1988, Gomis-Ruth 1993, Zwilling 1981]
- cardia (synthesized in (the fibrillar cells (F-cells) of) the hepatopancreas (midgut gland) and stored extracellularly in the cardia); Astacus astacus [Stöcker 1995]
- cardia (synthesized in the hepatopancreas (midgut gland) and stored extracellularly in the cardia); Astacus leptodactylus, Carcinus maenas [Zwilling 1981]
- digestive juice; Astacus astacus [Krauhs 1982, Titani 1987, Stöcker 1988, Stöcker 1990, Gomis-Ruth 1993, Gomis-Ruth 1994]
- digestive juice (1 mg astacin/ml); Astacus astacus, Astacus leptodactylus, Carcinus maenas [Stöcker 1995, Zwilling 1981]
- eye (isoform LAST); Limulus polyphemus [Becker-Pauly 2009]
- gastrodermis; Schmidtea mediterranea [Isolani 2018]
- gill; Cyprinus carpio [Tsai 2004]
- gut; Caenorhabditis elegans [Stepek 2010]
- hatching gland (the enzyme Xhe2 is exclusively expressed in hatching gland cells as they first emerge at the lateral edge of the anterior neural plate, and persists in this tissue up to the tadpole stage); Xenopus laevis [Hong 2014]
- head; Cyprinus carpio [Tsai 2004]
- head (deposure of fed astacin); Cyprinus carpio [Liang 2012]
- head kidney; Cyprinus carpio [Gomis-Rueth 2012]
- kidney; Cyprinus carpio [Tsai 2004]
- larva; Teladorsagia circumcincta, Caenorhabditis elegans, Haemonchus contortus [Stepek 2015]
- midgut gland (astacin is synthesized as a preproenzyme in the midgut gland); Astacus astacus [Guevara 2010]
- muscle (LAST_MAM signals are detected in all investigated tissues, most dominantly in the proventriculus and muscle); Limulus polyphemus [Becker-Pauly 2009]
- neoblast; Schmidtea mediterranea [Isolani 2018]
- odontoblast; Sus scrofa [Tsuchiya 2011]
- pancreatic duct (the proenzyme is only transiently found within the ducts between the hepatopancreas and the stomach); Astacus astacus [Guevara 2010]
- proventriculus (LAST_MAM signals are detected in all investigated tissues, most dominantly in the proventriculus and muscle); Limulus polyphemus [Becker-Pauly 2009]
- scale (deposure of fed astacin); Cyprinus carpio [Liang 2012]
- secretory cell; Caenorhabditis elegans [Stepek 2010]
- skin (deposure of fed astacin); Cyprinus carpio [Liang 2012]
- spleen; Cyprinus carpio [Tsai 2004]
- stomach (mature enzyme); Astacus astacus [Guevara 2010]
- venom; Loxosceles intermedia [Morgon 2016]

Post-translational modification:
- glycoprotein (putative); Brugia malayi, Haemonchus contortus [Stepek 2010]
- phosphoprotein (the protease has a putative signal peptide, 11 potential phosphorylation sites, and two disulfide bridges revealed by computational analysis); Ancylostoma ceylanicum [Baska 2013]
- proteolytic modification (both LAST and LAST_MAM are synthesized as zymogens. LAST-MAM is active in its zymogen form); Limulus polyphemus [Becker-Pauly 2009]
- proteolytic modification (in active BMP-1 an additional ion seems to be coordinated by several residues. The new N-terminus that results from intracellular activation of BMP-1, Ala121, is acetylated (N-Ace A121) and, together with Glu224, Asp312 and three water molecules, it interacts with this ion, overview); Homo sapiens [Schneppenheim 2017]
- proteolytic modification (the enzyme is synthesized as inactive zymogen, the N-terminal pro-segments are variable in length and rather unstructured, astacin-family zymogen structure, overview. They inhibit the catalytic zinc following an aspartate-switch mechanism mediated by an aspartate embedded in a conserved motif, FXGD. Removal of the prosegment reveals a deep and extended active-site cleft, which in general shows preference for aspartate residues in the specificity pocket, S1'); Caenorhabditis elegans, Onchocerca volvulus, Cyprinus carpio, Trichinella spiralis, Astacus astacus [Gomis-Rueth 2012]

Variants:
- The DPY-31 enzyme from the ovine gastrointestinal nematode Teladorsagia circumcincta mutant strain strain TP224 is able to rescue the defective Caenorhabditis elegans DPY-31 enzyme mutant; Teladorsagia circumcincta [Stepek 2015]
- complementation of the Caenorhabditis elegans dpy-31(e2770) mutant with the Teladorsagia circumcincta dpy-31 gene; Caenorhabditis elegans [Stepek 2015]
- enzyme knockdown; Xenopus laevis [Hong 2014]

Subunits:
- astacins structure comparisons, detailed overview; Caenorhabditis elegans, Onchocerca volvulus, Cyprinus carpio, Trichinella spiralis, Astacus astacus [Gomis-Rueth 2012]
- domain organization of astacins, overview; Schmidtea mediterranea [Isolani 2018]
- peptide mapping, LC-MS/MS analysis; Loxosceles intermedia [Morgon 2016]
- sequence of isoform LAST consists of a signal domain, a prodomain, and a catalytic domain, with the latter including the astacin-typical zinc-binding motif HExxHxxGxxHE and the Met-turn SxMxY. LAST_MAM has an additional N-terminal meprin A5 protein tyrosine phosphatase my domain; Limulus polyphemus [Becker-Pauly 2009]
- the protease domain is followed by two CUB-domains (complement C1r/C1s, Uegf, BMP-1)(CUB1+2), an EGF-like domain and another CUB domain; Homo sapiens [Schneppenheim 2017]
- x * 26700, about, sequence calculation; Ancylostoma ceylanicum [Baska 2013]
- monomer (1 * 23000, Astacus astacus, SDS-PAGE); Astacus astacus [Stöcker 1995]

Molecular weight:
- 3-dimensional structure; Astacus astacus [St๖cker 1993]
- amino acid sequence compared to the other enzymes of the astacin family; Astacus astacus [Dumermuth 1991]
- primary structure; Astacus astacus [Titani 1987, St๖cker 1993, Stöcker 1995]
- secondary structure; Astacus astacus [Gomis-Ruth 1993]
- sequence alignment of enzymes of astacin family; Astacus astacus [St๖cker 1993]
- 22180 Da (calculation from sequence of cDNA); Paralithodes camtschaticus [Semenova 2006]
- 22610 Da (Astacus astacus, deduced from amino acid sequence); Astacus astacus [Titani 1987, Stöcker 1995]
- 23000 Da; Astacus astacus [Reyda 1999]
- 23000 Da (1 * 23000, Astacus astacus, SDS-PAGE); Astacus astacus [Stöcker 1995]
- 23000 Da (SDS-PAGE); Cyprinus carpio [Hung 1997]
- 26700 Da (x * 26700, about, sequence calculation); Ancylostoma ceylanicum [Baska 2013]
- 35200 Da (calculated from cDNA); Steinernema carpocapsae [Jing 2010]
- 50000 Da (recombinant His-tagged protein); Brugia malayi, Haemonchus contortus [Stepek 2010]

References:
[Dumermuth 1991] Dumermuth, E.; Sterchi, E.E.; Jiang, W.; Wolz, R.L.; Bond, J.S.; Flannery, A.V.; Beynon, R.J. The astacin family of metalloendopeptidases (1991), J. Biol. Chem., 266, 21381-21385.
[Wolz 1994] Wolz, R.L. A kinetic comparison of the homologous proteases astacin and meprin A (1994), Arch. Biochem. Biophys., 310, 144-151.
[Krauhs 1982] Krauhs, E.; Dörsam, H.; Little, M.; Zwilling, R.; Ponstingl, H. A protease from Astacus fluviatilis as an aid in protein sequencing (1982), Anal. Biochem., 119, 153-157.
[Titani 1987] Titani, K.; Torff, H.J.; Hormel, S.; Kumar, S.; Walsh, K.A.; Rödl, J.; Neurath, H.; Zwilling, R. Amino acid sequence of a unique protease from the crayfish Astacus fluviatilis (1987), Biochemistry, 26, 222-226.
[Stöcker 1988] Stöcker, W.; Wolz, R.L.; Zwilling, R.; Strydom, D.J.; Auld, D.S. Astacus protease, a zinc metalloenzyme (1988), Biochemistry, 27, 5026-5032.
[Stöcker 1990] Stöcker, W.; Ng, M.; Auld, D.S. Fluorescent oligopeptide substrates for kinetic characterization of the specificity of Astacus protease (1990), Biochemistry, 29, 10418-10425.
[Gomis-Ruth 1993] Gomis-Ruth, F.X.; St๖cker, W.; Huber, R.; Zwilling, R.; Bode, W. Refined 1.8 A X-ray crystal structure of astacin, a zinc-endopeptidase from the crayfish Astacus astacus L. Structure determination, refinement, molecular structure and comparison with thermolysin (1993), J. Mol. Biol., 229, 945-968.
[St๖cker 1993] St๖cker, W.; Gomis-Ruth, F.X.; Bode, W.; Zwilling, R. Implications of the three-dimensional structure of astacin for the structure and function of the astacin family of zinc-endopeptidases (1993), Eur. J. Biochem., 214, 215-231.
[Gomis-Ruth 1994] Gomis-Ruth, F.X.; Grams, F.; Yiallouros, I.; Nar, H.; Kusthardt, U.; Zwilling, R.; Bode, W.; Stöcker, W. Crystal structures, spectroscopic features, and catalytic properties of cobalt(II), copper(II), nickel(II), and mercury(II) derivatives of the zinc endopeptidase astacin. A correlation of structure and proteolytic activity (1994), J. Biol. Chem., 269, 17111-17117.
[Stöcker 1995] Stöcker, W.; Zwilling, R. Astacin (1995), Methods Enzymol., 248, 305-325.
[Zwilling 1981] Zwilling, R.; Neurath, H. Invertebrate proteases (1981), Methods Enzymol., 80C, 633-664.
[Yiallouros 1998] Yiallouros, I.; Vassiliou, S.; Yiotakis, A.; Zwilling, R.; Stoecker, W.; Dive, V. Phosphinic peptides, the first potent inhibitors of astacin, behave as extremely slow-binding inhibitors (1998), Biochem. J., 331, 375-379.
[Reyda 1999] Reyda, S.; Jacob, E.; Zwilling, R.; Stoecker, W. cDNA cloning, bacterial expression, in vitro renaturation and affinity purification of the zinc endopeptidase astacin (1999), Biochem. J., 344, 851-857.
[Hung 1997] Hung, C.H.; Huang, H.R.; Huang, C.J.; Huang, F.L.; Chang, G.D. Purification and cloning of carp nephrosin, a secreted zinc endopeptidase of the astacin family (1997), J. Biol. Chem., 272, 13772-13778.
[Tsai 2004] Tsai, P.L.; Chen, C.H.; Huang, C.J.; Chou, C.M.; Chang, G.D. Purification and cloning of an endogenous protein inhibitor of carp nephrosin, an astacin metalloproteinase (2004), J. Biol. Chem., 279, 11146-11155.
[Semenova 2006] Semenova, S.A.; Rudenskaya, G.N.; Rebrikov, D.V.; Isaev, V.A. cDNA cloning, purification and properties of Paralithodes camtschatica metalloprotease (2006), Protein Pept. Lett., 13, 571-575.
[Becker-Pauly 2009] Becker-Pauly, C.; Bruns, B.C.; Damm, O.; Schuette, A.; Hammouti, K.; Burmester, T.; Stoecker, W. News from an ancient world: two novel astacin metalloproteases from the horseshoe crab (2009), J. Mol. Biol., 385, 236-248.
[Guevara 2010] Guevara, T.; Yiallouros, I.; Kappelhoff, R.; Bissdorf, S.; Stoecker, W.; Gomis-Rueth, F.X. Proenzyme structure and activation of astacin metallopeptidase (2010), J. Biol. Chem., 285, 13958-13965.
[Stepek 2010] Stepek, G.; McCormack, G.; Page, A. Collagen processing and cuticle formation is catalysed by the astacin metalloprotease DPY-31 in free-living and parasitic nematodes (2010), Int. J. Parasitol., 40, 533-542.
[Tsuchiya 2011] Tsuchiya, S.; Simmer, J.P.; Hu, J.C.; Richardson, A.S.; Yamakoshi, F.; Yamakoshi, Y. Astacin proteases cleave dentin sialophosphoprotein (Dspp) to generate dentin phosphoprotein (Dpp) (2011), J. Bone Miner. Res., 26, 220-228.
[Jing 2010] Jing, Y.; Toubarro, D.; Hao, Y.; Simoes, N. Cloning, characterisation and heterologous expression of an astacin metalloprotease, Sc-AST, from the entomoparasitic nematode Steinernema carpocapsae (2010), Mol. Biochem. Parasitol., 174, 101-108.
[Stepek 2011] Stepek, G.; McCormack, G.; Birnie, A.J.; Page, A.P. The astacin metalloprotease moulting enzyme NAS-36 is required for normal cuticle ecdysis in free-living and parasitic nematodes (2011), Parasitology, 138, 237-248.
[Gomis-Rueth 2012] Gomis-Rueth, F.X.; Trillo-Muyo, S.; Stoecker, W. Functional and structural insights into astacin metallopeptidases (2012), Biol. Chem., 393, 1027-1041.
[Baska 2013] Baska, P.; Wisniewski, M.; Krzyzowska, M.; Dlugosz, E.; Zygner, W.; Gorski, P.; Wedrychowicz, H. Molecular cloning and characterisation of in vitro immune response against astacin-like metalloprotease Ace-MTP-2 from Ancylostoma ceylanicum (2013), Exp. Parasitol., 133, 472-482.
[Hong 2014] Hong, C.S.; Saint-Jeannet, J.P. Xhe2 is a member of the astacin family of metalloproteases that promotes Xenopus hatching (2014), Genesis, 52, 946-951.
[Stepek 2015] Stepek, G.; McCormack, G.; Winter, A.D.; Page, A.P. A highly conserved, inhibitable astacin metalloprotease from Teladorsagia circumcincta is required for cuticle formation and nematode development (2015), Int. J. Parasitol., 45, 345-355.
[Liang 2012] Liang, Y.; Bai, D.; Yang, G.; Wei, D.; Guo, M.; Yan, S.; Wu, X.; Ning, B. Effect of astacin on growth and color formation of juvenile red-white ornamental carp (Cyprinus carpio var. koi L) (2012), Isr. J. Aquacult., 64, 0000.
[Chen 2012] Chen, S.L.; Li, Z.S.; Fang, W.H. Theoretical investigation of astacin proteolysis (2012), J. Inorg. Biochem., 111, 70-79.
[Morgon 2016] Morgon, A.; Belisario-Ferrari, M.; Trevisan-Silva, D.; Meissner, G.; Vuitika, L.; Marin, B.; Tashima, A.; Gremski, L.; Gremski, W.; Senff-Ribeiro, A.; Veiga, S.; Chaim, O. Expression and immunological cross-reactivity of LALP3, a novel astacin-like metalloprotease from brown spider (Loxosceles intermedia) venom (2016), Biochimie, 128-129, 8-19 .
[Schneppenheim 2017] Schneppenheim, J.; Scharfenberg, F.; Lucius, R.; Becker-Pauly, C.; Arnold, P. Meprin beta and BMP-1 are differentially regulated by CaCl2 (2017), Cell Calcium, 65, 8-13 .
[Sarkar 2015] Sarkar, I. To compare the active sites of a series of astacin family proteases by multiple sequence alignment and homology modelling methods (2015), Comput. Adv. Commun. Circ. Syst.: ICCACCS 2014, 335, 145-150 .
[Isolani 2018] Isolani, M.E.; Batistoni, R.; Ippolito, C.; Bianucci, A.M.; Marracci, S.; Rossi, L. Astacin gene family of metalloproteinases in planarians structural organization and tissue distribution (2018), Gene Expr. Patterns, 28, 77-86 .